Pate6 (MGI:MGI:3839961)
GO-CAM causal activity model. Organism: Mus musculus.

Annotated activities:
- Pate6 has no recorded molecular function [no data found: GO_REF:0000015]
- Pate6 acts causally upstream of or within modulation of chemical synaptic transmission [direct assay: PMID 18387948]
- Pate6 acts causally upstream of or within protein N-linked glycosylation [direct assay: PMID 18387948]
Other statements:
- Pate6 (located in extracellular region) [direct assay: PMID 18387948]